Pathway figure: Metabolic engineering of tobacco for improving aroma quality
Paper: Metabolic engineering for tobacco quality improvement: Advances and perspectives. Jie Liu, et al. Metab Eng Commun. 2026 Jun;22(NA). PMC13253144, F2

Caption: Metabolic engineering of tobacco for improving aroma quality. (a). Strategy I: Targeted reinforcement of key pathways including two methods: (1) Overexpression of regulatory genes or inhibition of competitive pathways; (2) Enhancement of the precursors supply and subcellular compartmentalization. (b). Strategy II: Dynamic balance and regulation of metabolic networks including two methods: (1) Dynamic regulation of gene circuits; (2) Optogenetics and induction systems. (c). Strategy III: Microbial-plant cross-species metabolic synergistic design including two methods: (1) Heterologous enzyme application in plants; (2) Engineered microbe-plant interaction systems
